Text mining of the figure suggests these Homo sapiens genes: GAST

Caption: Model building of nitrate reductase from C. pseudotuberculosis biovar Equi. Showed here is respiratory nitrate reduction to nitrite; incomplete denitrification of nitrite in which nitrous oxide is the final product; and Nrf-dependent ammonification.
Paper: Exploration of Nitrate Reductase Metabolic Pathway in Corynebacterium pseudotuberculosis. Sintia Almeida, et al. Int J Genomics. 2017;2017:9481756. PMC5338063, F3
Pathway figure: Model building of nitrate reductase from C
